GW 273629
organism not stated, Comparative Toxicogenomics Database, MeSH C409003

GW 273629 results in decreased activity of protein:
- NOS2 (PMID 12568917)
